SARS1 (Homo sapiens): relations recorded in Comparative Toxicogenomics Database
Gene-to-gene relations here were derived automatically, often by joining two papers through a shared chemical. They need not mean that one gene acts on the other.

SARS1 has its expression controlled by NOG [PMID 27188386].
SARS1 is affected by 17alpha-ethynylestradiol [PMID 20170705, 26865667]; 2,2',4,4'-Tetrabromodiphenyl ether [PMID 19095052]; 2,4-dibromophenyl 2,4,6-tribromophenyl ether [PMID 31675489]; 4,4'-sulfonyldiphenol [PMID 34186270]; AM-251 [PMID 16500647]; Bisphenol B [PMID 34186270]; CGP 52608 [PMID 28238834]; N-methyl-4-phenylpyridinium [PMID 24810058, 28801915]; Resveratrol [PMID 12569576]; S-(1,2-dichlorovinyl)-L-cysteine [PMID 33725128]; aflatoxin B1 [PMID 27153756]; all-trans-retinoic acid [PMID 33167477]; benzatropine [PMID 34122009]; benzo[a]pyrene [PMID 27901495]; bisphenol A [PMID 20170705, 21786754, 25181051, 29275510, 30903817, 33670352 and 2 more]; bisphenol F [PMID 34186270]; cadmium dichloride [PMID 18261755, 25596134]; carbamazepine [PMID 24752500, 25979313]; chloropicrin [PMID 26352163]; cidofovir anhydrous [PMID 25596134]; cisplatin [PMID 21858171, 25596134]; clozapine [PMID 34122009]; copper(II) sulfate [PMID 19549813]; cyclosporin A [PMID 20106945, 21632981, 25562108, 25596134, 27989131]; diclofenac [PMID 24752500].
SARS1 is affected by dioxygen [PMID 25596134]; dorsomorphin [PMID 27188386]; doxorubicin [PMID 29803840]; ethyl methanesulfonate [PMID 23649840]; formaldehyde [PMID 23649840]; genistein [PMID 26865667]; haloperidol [PMID 34122009]; ifosfamide [PMID 25596134]; indometacin [PMID 17401462, 28201806]; ivermectin [PMID 32959892]; lead(0) [PMID 33194959]; leflunomide [PMID 24136188, 28988120]; methyl methanesulfonate [PMID 23649840]; methylmercury chloride [PMID 28001369]; ochratoxin A [PMID 30559759]; p-chloromercuribenzoic acid [PMID 27188386]; paracetamol [PMID 29067470, 33387578]; perfluorooctanoic acid [PMID 25868421, 26879310]; phenobarbital [PMID 19159669]; piroxicam [PMID 21858171]; progesterone [PMID 18037150]; pterostilbene [PMID 22450950]; ribonucleotide; sodium arsenite [PMID 28595984, 34032870]; sunitinib [PMID 31533062].
SARS1 is affected by thapsigargin [PMID 22378314, 29453283, 35544339]; tunicamycin [PMID 22378314, 29453283]; valproic acid [PMID 23179753, 25979313, 29154799]; vorinostat [PMID 27188386].
SARS1 is in a complex with RORA.